Automatic matches of the figure's words to Mus musculus gene names (unchecked): pcp, oh, te

Caption: Proposed biosynthetic pathway of lankacidinol.
Paper: Modular Chemical Synthesis of Streptogramin and Lankacidin Antibiotics. Lingchao Cai, et al. Acc Chem Res. ;54(8):1891-1908. PMC8214311, F6
Pathway figure: Modular Chemical Synthesis of Streptogramin and Lankacidin Antibiotics
